17,20-dihydroxyvitamin D2
Bos taurus, Comparative Toxicogenomics Database, MeSH C512457

Effects on cell and tissue processes:
- [22-hydroxycholesterol results in decreased xenobiotic metabolic process] which results in decreased chemical synthesis of 17,20-dihydroxyvitamin D2, in Adrenal Cortex, Mitochondria (PMID 24382416)
